Text mining of the figure suggests these Homo sapiens genes: TGFBR3, GRB2, HAS2, HMGA2, MTOR, NOTCH2, NOTCH3, STAT3, CDH1

Caption: HMGA2 induces EMT by activation of different signaling transducers. (A) HMGA2 expression is induced by the RAF/MEK/ERK pathway. (B) HMGA2 promotes the expression of vimentin, Snail and Twist and reduces E-cadherin expression. (C) Colocalization of HMGA2 and smad3 on the Snail1 promotor induces expression of Snail1, and then Snail1 inhibits E-cadherin and occludin expression. (D) HMGA2 controls activation of the TGFβ, MAPK, and Notch pathways by regulating the main elements, including Smad2, Smad3, TGFβRII, AKT, mTOR, Notch2, Notch3, and Jagged1. (E) TGFβRII induced by HMGA2 increases activity of the TGFβ signaling pathway, which promotes HMGA2 expression in a positive feedback loop. (F) Long-term TGFβ signaling activation causes HMGA2 to recruit DNMT3A to the E-cadherin gene promoter and inactivates its transcription by DNA methylation. (G) During TGFβ pathway signaling, Smads cooperate with HMGA2 to bind to the Has2 promoter, inducing expression of Has2, which then activates AKT/ERK1/2 signaling. (H) HMGA2 enhances the binding of NFκB to the positive regulatory domain II (PRDII) transcription factor. (I) Regulators downstream of the MAPK and PI3K pathways, including FGF-1 and platelet-derived growth factor-BB (PDGF-BB), induce HMGA2 expression. (J) HMGA2 induces the expression of STAT3. Then, STAT3 activation promotes EMT by reducing E-cadherin expression. STAT3 also activates the miRNAs let-7 and lin-28, which suppress HMGA2 expression.
Paper: HMGA2 as a Critical Regulator in Cancer Development. Behzad Mansoori, et al. Genes (Basel). 2021 Feb;12(2):269. PMC7917704, Figure 5
Pathway figure: HMGA2 induces EMT by activation of different signaling transducers
